Type: small molecule
Organism: Homo sapiens

Targets:
[this small molecule] up-regulates CTNNB1 (indirect). PMID 23645839
[this small molecule] up-regulates the activity of PTGER1 by chemical activation. PMID 31160049
[this small molecule] up-regulates the activity of PTGER2 by chemical activation. PMID 31160049
[this small molecule] up-regulates the activity of PTGER3 by chemical activation. PMID 31160049
[this small molecule] up-regulates the activity of PTGER4 by chemical activation. PMID 31160049
[this small molecule] up-regulates the quantity of prostaglandin H2(1-) (small molecule) as its precursor. PMID 10922363

Regulator: prostaglandin E2(1-)
Identifier: CHEBI:606564